A drug

Properties
  Formula: C22H25N3O2. HCl
  Exact mass: 399.1714
  Mol weight: 399.91

Efficacy
  Antihypertensive

Targets
  ADRB2

Pathways of the targets
  Neuroactive ligand-receptor interaction (hsa04080)
  Adrenergic signaling in cardiomyocytes (hsa04261)

Interactions
  Drug interaction

Class
  Cardiovascular agent
  DG01466  Adrenergic receptor antagonist
  DG01464  beta-Adrenergic receptor antagonist (Beta blocker)
  DG01462  beta2-Adrenergic receptor antagonist

The drug described above: Bucindolol hydrochloride (USAN)
KEGG drug D03170

Classification
  Drug groups > Cardiovascular agent > DG01466  Adrenergic receptor antagonist > DG01464  beta-Adrenergic receptor antagonist (Beta blocker) > DG01462  beta2-Adrenergic receptor antagonist
  Target-based classification of drugs > G Protein-coupled receptors > Rhodopsin family > Adrenaline > ADRB2

Cross-references
  CAS: 70369-47-0
  PubChem: 17397324
  LigandBox: D03170
